S-adenosyl-L-methionine biosynthesis in Legionella pneumophila (strain Corby)

Class: Amino-acid biosynthesis

Sub-pathway: S-adenosyl-L-methionine from L-methionine
Step 1 of 1: S-adenosylmethionine synthase, gene metK (LPC_1506), UniProt A5IDK5, EC 2.5.1.6
  L-methionine + ATP + H2O = S-adenosyl-L-methionine + phosphate + diphosphate [RHEA:21080]
  Cofactors: Mg(2+), K(+)
  Location: Cytoplasm
  Evidence for the pathway: by sequence model
